Organism: Homo sapiens
Source: DisGeNet, disease

Members (2):
1. KANSL1, TP53

Category: Chromosome 17p Deletion Syndrome